Neuropeptides and neurotransmitters regulate pain during a migraine attack
Lasmiditan mechanism of action – review of a selective 5-HT1F agonist. David B. Clemow, et al. J Headache Pain. 2020;21(1):71. PMC7288483, Fig. 2

a Neuropeptides and neurotransmitters regulate pain during a migraine attack. Nerve activity in the trigeminovascular pain pathway leads to the release of neuropeptides and neurotransmitters, such as CGRP and glutamate that can hyperexcite neurons, thereby propagating PNS and CNS pain responses. b The thalamic trigeminovascular neurons, trigeminal ganglion, and the trigeminal nucleus caudalis are densely innervated with serotonergic neurons. Subtypes of serotonin (5-HT) receptors found in these areas, such as 5-HT1F, are believed to be involved in the pathophysiology of migraine. Serotonin receptor agonists are the foundation of many acute treatments for migraine; however, many of these therapeutics are associated with vasoconstriction through activation of 5-HT1B receptors. Serotonin binding to 5-HT1F receptors can inhibit presynaptic vesicular release of CGRP and inhibit postsynaptic cAMP signaling cascades. Abbreviations: 5-HT, 5-hydroxytryptamine (serotonin); 5-HT1, 5-hydroxytryptamine 1 receptor; cAMP, cyclic adenosine monophosphate; CGRP, calcitonin gene-related peptide; CNS, central nervous system; PNS, peripheral nervous system

Possible Homo sapiens genes, matched automatically to the figure's text: S100A12, HTR1B
